Organism: Homo sapiens
EC: 6.3.1.14
Specific function: Amidase that catalyzes the last step of diphthamide biosynthesis using ammonium and ATP. Diphthamide biosynthesis consists in the conversion of an L-histidine residue in the translation elongation factor eEF-2 (EEF2) to diphthamide (Probable).
Domains: ATP_bind_4 (PF01902)

## Associated metabolites
Adenosine triphosphate; Diphthine; Ammonia; ADP; Phosphate; Diphthamide

## Pathways
peptidyl-diphthamide biosynthesis

Protein: Diphthine--ammonia ligase (gene ATPBD4, UniProt Q7L8W6, HMDBP11712, locus 15q14); also called ATP-binding domain-containing protein 4, Diphthamide synthase, Diphthamide synthetase